Pathway: fatty acid biosynthesis
Organism: Thermotoga maritima (strain ATCC 43589 / DSM 3109 / JCM 10099 / NBRC 100826 / MSB8)

Class: Lipid metabolism

Member: Acyl carrier protein, gene acpP (TM_0662), UniProt Q9WZD0
  Location: Cytoplasm
  Function: Carrier of the growing fatty acid chain in fatty acid biosynthesis.
  Evidence for the pathway: by sequence model
Member: 3-oxoacyl-[acyl-carrier-protein] reductase FabG, gene fabG (TM_1724), UniProt Q9X248, EC 1.1.1.100
  a (3R)-hydroxyacyl-[ACP] + NADP(+) = a 3-oxoacyl-[ACP] + NADPH + H(+) [RHEA:17397]
